# JAK1
Type: protein
Organism: Homo sapiens
Identifier: P23458
Protein name: Tyrosine-protein kinase JAK1

Targets:
- JAK1 up-regulates JAK3 (indirect). PMID 10825200
- JAK1 up-regulates the activity of STAT3 by binding. PMID 24710148
- JAK1 is a component of JAK1/STAT1/STAT3 (complex). PMID 15284024
- JAK1 up-regulates the activity of EIF2AK3 by phosphorylation at Tyr619, Tyr585. PMID 25113558
- JAK1 up-regulates IFNGR1 by phosphorylation at Tyr457. PMID 7615558
- JAK1 up-regulates the activity of IFNGR1 by phosphorylation. PMID 19041276
- JAK1 up-regulates the activity of IFNGR2 by phosphorylation. PMID 19041276
- JAK1 up-regulates the activity of IFNGR2/INFGR1 (complex) by phosphorylation. PMID 19041276
- JAK1 up-regulates the activity of IL10RA by phosphorylation at Tyr496, Tyr446. PMID 10433356
- JAK1 up-regulates the activity of IL2RB by phosphorylation at Tyr418, Tyr536, Tyr364. PMID 8700888
- JAK1 up-regulates the activity of IRS1 by phosphorylation. PMID 9305869
- JAK1 up-regulates the activity of ISGF3 complex (complex) by phosphorylation. PMID 15120645
- JAK1 up-regulates JAK3 by phosphorylation. PMID 17259970
- JAK1 up-regulates the activity of PTPN11 by phosphorylation at Tyr327, Tyr304. PMID 8995399
- JAK1 up-regulates the activity of RIPK1 by phosphorylation at Tyr384. PMID 36329033
- JAK1 up-regulates the activity of SNX8 by phosphorylation at Tyr95, Tyr126. PMID 29180417
- JAK1 up-regulates the activity of STAT1 by phosphorylation at Tyr701. PMID 9020188, PMID 11823427, PMID 7657660
- JAK1 up-regulates STAT1 by phosphorylation. PMID 21576360
- JAK1 up-regulates the activity of STAT2 by phosphorylation at Tyr690. PMID 9020188
- JAK1 up-regulates the activity of STAT3 by phosphorylation at Tyr705. PMID 19723038, PMID 26260587
- JAK1 up-regulates the activity of STAT6 by phosphorylation. PMID 23124025, PMID 9852261
- JAK1 up-regulates TYK2 by phosphorylation at Tyr1054, Tyr1055. PMID 30029643, PMID 8702790